Organism: Shewanella woodyi (strain ATCC 51908 / MS32)

Sub-pathway: L-serine from 3-phospho-D-glycerate
Step 2 of 3: Phosphoserine aminotransferase, gene serC (Swoo_2307), UniProt B1KF45, EC 2.6.1.52
  O-phospho-L-serine + 2-oxoglutarate = 3-phosphooxypyruvate + L-glutamate [RHEA:14329]
  4-(phosphooxy)-L-threonine + 2-oxoglutarate = (R)-3-hydroxy-2-oxo-4-phosphooxybutanoate + L-glutamate [RHEA:16573]
  Cofactors: pyridoxal 5'-phosphate
  Location: Cytoplasm
  Function: Catalyzes the reversible conversion of 3-phosphohydroxypyruvate to phosphoserine and of 3-hydroxy-2-oxo-4-phosphonooxybutanoate to phosphohydroxythreonine.
  Evidence for the pathway: by sequence model

Pathway: L-serine biosynthesis (amino-acid biosynthesis) in Shewanella woodyi (strain ATCC 51908 / MS32).
